# Prednimustine
KEGG compound C19512

## Properties
* Formula: C35H45Cl2NO6
* Exact mass: 645.2624
* Mol weight: 646.64

## Comment
* Same as: D05602

## Cross-references
* CAS: 29069-24-7
* PubChem: 124490184
* ChEBI: 82524
